PNPT1 (Homo sapiens): relations recorded in KEGG
These relations were computed from reaction records, so a cited paper may support only one of the underlying steps.

PNPT1 catalyses a step that follows the step catalysed by A4GALT; ABO; ALG13; ALG14; ALG5; B3GALNT1; B3GALT1; B3GALT2; B3GALT4; B3GALT5; B3GALT6; B3GAT2; B3GNT3; B3GNT5; B3GNT6; B4GALNT1; B4GALT1; B4GALT2; B4GALT3; B4GALT4; B4GALT6; B4GALT7; B4GAT1; C1GALT1; CHPF2.
PNPT1 catalyses a step that follows the step catalysed by CHSY1; CSGALNACT2; DOLK; DPM2; EXT1; EXTL1; EXTL3; GALC; GALNT4; GBGT1; GCNT1; GCNT2; GCNT3; GCNT4; GLB1; GNE; GYS2; MGAT1; MGAT2; MGAT3; MGAT4B; MGAT4C; MGAT5; PFKP; PIGA.
PNPT1 catalyses a step that follows the step catalysed by PIGC; PIGH; PIGP; PIGQ; PIGY; PLOD3; RFK; UGCG; UGT1A1; UGT1A10; UGT1A3; UGT1A4; UGT1A5; UGT1A6; UGT1A7; UGT1A8; UGT1A9; UGT2A1; UGT2A2; UGT2A3; UGT2B10; UGT2B11; UGT2B15; UGT2B17; UGT2B28.
PNPT1 catalyses a step that follows the step catalysed by UGT2B4; UGT2B7; UGT8; XYLT1; XYLT2.
PNPT1 catalyses a step that precedes the step catalysed by A4GALT; ABO; ALG13; ALG14; ALG5; B3GALNT1; B3GALT4; B3GALT5; B3GNT5; B3GNT6; B4GALNT1; B4GALT3; B4GALT6; C1GALT1; CHPF2; CHSY1; CSGALNACT2; DOLK; DPM2; EXT1; EXTL1; EXTL3; GALC; GALNT4; GBGT1.
PNPT1 catalyses a step that precedes the step catalysed by GCNT1; GCNT3; GCNT4; GLB1; MGAT1; MGAT2; MGAT3; MGAT4B; MGAT4C; MGAT5; PFKP; PIGA; PIGC; PIGH; PIGP; PIGQ; PIGY; PLOD3; RFK; UGCG; UGT1A1; UGT1A10; UGT1A3; UGT1A4; UGT1A5.
PNPT1 catalyses a step that precedes the step catalysed by UGT1A6; UGT1A7; UGT1A8; UGT1A9; UGT2A1; UGT2A2; UGT2A3; UGT2B10; UGT2B11; UGT2B15; UGT2B17; UGT2B28; UGT2B4; UGT2B7; UGT8.